DNPH1 (Homo sapiens): relations recorded in Comparative Toxicogenomics Database
This database curates links between chemicals and genes. Its gene-to-gene pairs are inferred by rule, often only because both genes are linked to the same chemical, so the cited papers may not show a direct effect.

DNPH1 has its expression controlled by FGF2 [PMID 37664457]; NOG [PMID 27188386].
DNPH1 is affected by 4-hydroxynon-2-enal [PMID 12419474]; Bisphenol B [PMID 34186270]; Copper [PMID 20971185]; FR900359 [PMID 37730182]; Lactic Acid [PMID 30851411]; Manganese [PMID 17175027]; Vitamin E [PMID 19244175]; acrylamide [PMID 32763439]; aristolochic acid A [PMID 33212167]; atrazine [PMID 22378314]; benzo[a]pyrene [PMID 20106945, 27901495]; bisphenol A [PMID 25047013, 25181051, 30248606, 30816183, 30903817, 32528016 and 2 more]; cisplatin [PMID 27392435]; cobalt dichloride [PMID 19376846]; cocaine [PMID 15009677, 16710320]; copper(II) sulfate [PMID 19549813]; cyclosporin A [PMID 25562108]; diethylstilbestrol [PMID 15766595]; disodium selenite [PMID 18175754]; dorsomorphin [PMID 27188386]; doxorubicin [PMID 29803840]; ethanol [PMID 11566570]; formaldehyde [PMID 23649840]; heroin [PMID 16710320]; hydrogen peroxide [PMID 12419474].
DNPH1 is affected by ivermectin [PMID 32959892]; manganese(II) chloride [PMID 17175027]; methyl methanesulfonate [PMID 23649840, 26011545]; paracetamol [PMID 29067470]; phenylmercury acetate [PMID 26272509, 27188386]; temozolomide [PMID 31758290]; tert-butyl hydroperoxide [PMID 12419474]; testosterone enanthate [PMID 17440010]; tetrachloromethane [PMID 11566570]; triphenyl phosphate [PMID 35776891]; tris(2-butoxyethyl) phosphate [PMID 29024780]; urethane [PMID 28818685]; valproic acid [PMID 23179753, 24935251, 25979313, 28001369].